Compound: dTDP-D-forosamine
KEGG compound C18034
Also called: dTDP-alpha-D-forosamine; dTDP-[(2R,5S,6R)-5-(dimethylamino)tetrahydro-6-methyl-2H-pyran-2-yl] ester; dTDP-4-(dimethylamino)-2,3,4,6-tetradeoxy-alpha-D-erythro-hexopyranose

[Properties]
* Formula: C18H31N3O12P2
* Exact mass: 543.1383
* Mol weight: 543.40

[Reactions]
* dTDP-4-amino-2,3,4,6-tetradeoxy-D-glucose + 2 S-Adenosyl-L-methionine <=> dTDP-D-forosamine + 2 S-Adenosyl-L-homocysteine (R08932, EC 2.1.1.324)
* S-Adenosyl-L-methionine + dTDP-4-(methylamino)-2,3,4,6-tetradeoxy-D-glucose <=> S-Adenosyl-L-homocysteine + dTDP-D-forosamine (R11453, EC 2.1.1.324)

[Pathways]
* Polyketide sugar unit biosynthesis (map00523)
* Metabolic pathways (map01100)
* Biosynthesis of secondary metabolites (map01110)
* Biosynthesis of nucleotide sugars (map01250)

[Modules]
* dTDP-D-forosamine biosynthesis (M00802)

[Classification]
* Nucleotide sugars [br08020.html] > Monosaccharides vs nucleotides

[Cross-references]
* PubChem: 96024254
* ChEBI: 81463
